MNXR95618: Alanine glyoxylate aminotransferase irreversible

Reaction: L-alanine (MNXM1105732) + glyoxylate (MNXM69) = pyruvate (MNXM23) + glycine (MNXM29)
Mass and charge balanced.
EC numbers: 2.6.1.44 (alanine--glyoxylate transaminase); 2.6.1.45 (serine--glyoxylate transaminase); 2.6.1.7 (kynurenine--oxoglutarate transaminase)

The same reaction in each source database:
- BiGG AGTi (Alanine glyoxylate aminotransferase irreversible): Glycine + Pyruvate = L-Alanine + Glyoxylate
- BiGG AGTim (Alanine---glyoxylate aminotransferase): Glycine + Pyruvate = L-Alanine + Glyoxylate
- BiGG AGTix (Alanine---glyoxylate aminotransferase, glyoxysome): Pyruvate + Glycine = Glyoxylate + L-Alanine
- KEGG R00369 (L-alanine:glyoxylate aminotransferase): L-Alanine + Glyoxylate <=> Pyruvate + Glycine
- MetaCyc ALANINE--GLYOXYLATE-AMINOTRANSFERASE-RXN: L-alanine + glyoxylate <=> pyruvate + glycine
- Rhea 24248: glyoxylate + L-alanine = glycine + pyruvate
- SABIO-RK 836: L-Alanine + Glyoxylate = Pyruvate + Glycine
- ModelSEED rxn00272 (L-Alanine:glyoxylate aminotransferase; Alanine--glyoxylate aminotransferase; Alanine--glyoxylate aminotransferase 1; L-alanine-glycine transaminase; L-alanine:glyoxylate aminotransferase; R00369; alanine-glyoxylate aminotransferase; alanine-glyoxylate transaminase; alanine-glyoxylic aminotransferase): L-Alanine + Glyoxalate = Pyruvate + Glycine
- ModelSEED rxn27694 (Alanine--glyoxylate aminotransferase; ALANINE--GLYOXYLATE-AMINOTRANSFERASE-RXN.m; Alanine--glyoxylate aminotransferase 1; L-Alanine:glyoxylate aminotransferase; L-alanine-glycine transaminase; L-alanine:glyoxylate aminotransferase; alanine-glyoxylate aminotransferase; alanine-glyoxylate transaminase; alanine-glyoxylic aminotransferase): L-Alanine + Glyoxalate = Pyruvate + Glycine
- ModelSEED rxn27695 (L-alanine-glycine transaminase; ALANINE--GLYOXYLATE-AMINOTRANSFERASE-RXN.x; Alanine--glyoxylate aminotransferase; Alanine--glyoxylate aminotransferase 1; L-Alanine:glyoxylate aminotransferase; L-alanine:glyoxylate aminotransferase; alanine-glyoxylate aminotransferase; alanine-glyoxylate transaminase; alanine-glyoxylic aminotransferase): L-Alanine + Glyoxalate = Pyruvate + Glycine
- ModelSEED rxn32557 (Alanine--glyoxylate aminotransferase; Alanine--glyoxylate aminotransferase 1; L-Alanine:glyoxylate aminotransferase; L-alanine-glycine transaminase; L-alanine:glyoxylate aminotransferase; alanine-glyoxylate aminotransferase; alanine-glyoxylate transaminase; alanine-glyoxylic aminotransferase; rxn164_p): L-Alanine + Glyoxalate = Pyruvate + Glycine
- VMH AGTi: L-alanine + glyoxylate => Pyruvate + Glycine
- VMH AGTim: L-alanine + glyoxylate => Pyruvate + Glycine
- VMH AGTix: L-alanine + glyoxylate => Pyruvate + Glycine
